Compound: AG 2034
KEGG compound C21280

[Properties]
  Formula: C18H21N5O6S2
  Exact mass: 467.0933
  Mol weight: 467.52

[Pathways]
  Antifolate resistance (map01523)

[Cross-references]
  CAS: 177575-17-6
  PubChem: 318172260
  ChEBI: 176920
